ZPLD1 (Homo sapiens): relations recorded in Comparative Toxicogenomics Database
Pathway Commons computed the links between genes from records about chemicals. Many just mean that two genes share a chemical or a treatment in the cited papers.

ZPLD1 has its expression controlled by NOG [PMID 27188386].
ZPLD1 is affected by 2,3,7,8-tetrachlorodibenzodioxine [PMID 20055451, 30096437]; 4,4'-sulfonyldiphenol [PMID 31601247]; Aflatoxin B2 alpha [PMID 30157460]; Resveratrol [PMID 23557933]; aflatoxin B1 [PMID 27153756, 30157460]; benzo[a]pyrene [PMID 32234424]; bisphenol A [PMID 31601247]; cadmium atom [PMID 35301059]; dorsomorphin [PMID 27188386]; doxorubicin [PMID 29803840]; fulvestrant [PMID 31601247]; medroxyprogesterone acetate [PMID 20843944]; methylmercury chloride [PMID 28001369]; perfluorononanoic acid [PMID 25812627]; perfluorooctane-1-sulfonic acid [PMID 25812627]; perfluorooctanoic acid [PMID 25812627]; trichostatin A [PMID 24935251, 26272509]; valproic acid [PMID 23179753, 24383497, 26272509, 27188386, 28001369, 29154799].